L-isoleucine biosynthesis in Burkholderia orbicola (strain MC0-3)

Class: Amino-acid biosynthesis

Sub-pathway: L-isoleucine from 2-oxobutanoate
Step 2 of 4: Ketol-acid reductoisomerase (NADP(+)), gene ilvC (Bcenmc03_2286), UniProt B1JVQ4, EC 1.1.1.86
  (2R)-2,3-dihydroxy-3-methylbutanoate + NADP(+) = (2S)-2-acetolactate + NADPH + H(+) [RHEA:22068]
  (2R,3R)-2,3-dihydroxy-3-methylpentanoate + NADP(+) = (S)-2-ethyl-2-hydroxy-3-oxobutanoate + NADPH + H(+) [RHEA:13493]
  Cofactors: Mg(2+)
  Evidence for the pathway: by sequence model
